MAGEC1: pathway-derived functional interactions
Reactome functional interaction network. Organism: Homo sapiens.

MAGEC1 is acted on by [expression control] CEBPB, CTCF, EP300, TFAP2A, TFAP2C.